# L-glutamate 1-carboxy-lyase (4-aminobutanoate-forming)
KEGG reaction R00261

## Equation
L-Glutamate <=> 4-Aminobutanoate + CO2

## Compounds
  CO2 (C00011, CO2)
  L-Glutamate (C00025, C5H9NO4)
  4-Aminobutanoate (C00334, C4H9NO2)

## Substrate-product pairs
  L-Glutamate / 4-Aminobutanoate (RC00299)

## Pathways
  Alanine, aspartate and glutamate metabolism (map00250)
  Butanoate metabolism (map00650)
  Metabolic pathways (map01100)
  Microbial metabolism in diverse environments (map01120)

## Modules
  GABA (gamma-Aminobutyrate) shunt (M00027)

## Enzymes
  glutamate decarboxylase (EC 4.1.1.15)

## Orthologs
  glutamate decarboxylase (gadB, gadA, K01580): human GAD1, GAD2; budding yeast GAD1; Arabidopsis GAD2, GAD3, GAD4, GAD5, GAD; E. coli gadB, gadA

## Cross-references
  RHEA: 17788
